Pathway figure: Metabolic Actions of Angiotensin II and Insulin: A Microvascular Endothelial Balancing Act
Paper: Metabolic Actions of Angiotensin II and Insulin: A Microvascular Endothelial Balancing Act. Ranganath Muniyappa, et al. Mol Cell Endocrinol. ;378(0):59-69. PMC3478427, Figure 2
Candidate Homo sapiens genes, from OCR of the figure and alias matching: AR, RHOA, DHFR

Caption: Angiotensin II activates AT1R and AT2R in the endothelium. Activation of the AT2R increases intracellular acidosis and plasma kallikrein levels which induces the release of bradykinin and binding to the bradykinin receptor (B2R). Bradykinin activates endothelial nitric oxide synthase (eNOS) to produce NO. AT1R activates NADPH oxidase, a major source for ROS production. ROS in small amounts activates cSrc that subsequently activates eNOS. Chronic AT1R activation leads to excessive ROS production that activates PYK2 to inactivate eNOS, reduces BH4 and L-arginine levels, increases cellular ADMA concentrations, and causes eNOS “uncoupling”. AT1R stimulates PKC and Ras/Raf/ERK pathway to increase ET-1 expression. Ang II-induced activation of PLA2 increases synthesis of vasodilator and vasoconstrictor prostanoids. AT1R, angiotensin II type receptor type 1; AT2R, angiotensin II type receptor type 2; EET, epoxyeicosatrienoic acid; AA, arachidonic acid; PLA2, phosholipase A2; PKC, protein kinase C; ROCK, RhoA kinase; ERK, extracellular signal-regulated kinase; PYK2; proline-rich tyrosine kinase 2; p38, p38 mitogen activated protein kinase; COX, cyclooxygenase; AP-1, activator protein-1; TxA2, thromboxane A2; NO, nitric oxide; ET-1, endothelin-1; BH4, tetrahydrobiopterin; BH2, dihydrobiopterin; ADMA, asymmetric dimethylarginine; DDAH, dimethylarginine dimethylaminohydrolase; DHFR, dihydrofolate reductase; and CYPE, cytochrome P450 epoxygenase.
